Sulfur dioxide (cpd06201) in ModelSEED biochemistry

formula O2S, charge 0, mass 64.0; SMILES O=S=O; InChIKey RAHZWNYVWXNFOC-UHFFFAOYSA-N

Synonyms: SO2; Sulfur_dioxide; sulphur dioxide

KEGG C09306; MetaCyc SULFUR-DIOXIDE; BiGG so2

Formed in:
- H+ + 3-Sulfinoalanine <=> L-Alanine + Sulfur dioxide (rxn00624, EC 4.1.1.12)
- Sulfur dioxide [inside] <=> Sulfur dioxide [outside] (rxn09258)
- H+ + 3-Sulfinopyruvate <=> Pyruvate + Sulfur dioxide (rxn11629)
- NADPH + O2 + 2 H+ + (2-ethylpyridin-4-yl)(imino)methanesulfinate => H2O + NADP + Sulfur dioxide + 2-ethyl-4-amidopyridine (rxn40591)
- 3 NADPH + 3 O2 + 3 H+ + Ethionamide => 3 H2O + 3 NADP + Sulfur dioxide + 2-ethyl-4-amidopyridine (rxn44691)